Pathway figure: Novel Translational and Phosphorylation Modification Regulation Mechanisms of Tomato (Solanum lycopersicum) Fruit Ripening Revealed by Integrative Proteomics and Phosphoproteomics
Paper: Novel Translational and Phosphorylation Modification Regulation Mechanisms of Tomato (Solanum lycopersicum) Fruit Ripening Revealed by Integrative Proteomics and Phosphoproteomics. Qiaoli Xie, et al. Int J Mol Sci. 2021 Nov;22(21):11782. PMC8584006, F9

Caption: Comparative analysis of ethylene, ABA and the BR signalling-transduction pathway phosphoproteins from different comparison groups. (A) Ethylene, (B) ABA and (C) BR signalling-transduction pathway. MG, mature green; B4, breaker + 4. ETR, ethylene resistant; CTR1, constitutive triple response 1; SIMKK, mitogen-activated protein kinase 4/5; MPK6, mitogen-activated protein kinase 6; EIN2, ethylene insensitive 2; EIN3, ethylene insensitive 3; EBF1/2, EIN3-binding F-box 1/2; ERF1/2, ethylene-responsive factors 1/2; PP2C, protein phosphatase 2C; SnRK2, SNF1-related protein kinase 2; ABF, ABA responsive element binding factor; BAK1, brassinosteroid insensitive 1-associated receptor kinase 1; BRI1, protein brassinosteroid insensitive 1; BSK, BR signalling kinase; BSU1, serine/threonine-protein phosphatase; BIN2, protein brassinosteroid insensitive 2; BZR1/2, brassinosteroid-resistant 1/2; CYCD3, cyclin D3; TCH4, xyloglucan: xyloglucosyl transferase TCH4.
